MNXR105681: Y+LAT2 Utilized transport

Reaction: Na(+) [side 1] + L-cysteine [side 2] + L-tryptophan [side 1] = Na(+) [side 2] + L-cysteine [side 1] + L-tryptophan [side 2]
Mass and charge balanced. Transport between compartments.
Compounds:
- Na(+) (MNXM27; chebi:29101), Na, charge 1, SMILES [Na+]
- L-cysteine (MNXM738068; chebi:35235), C3H7NO2S, charge 0, SMILES [NH3+][C@@H](CS)C(=O)[O-]
- L-tryptophan (MNXM741553; chebi:57912), C11H12N2O2, charge 0, SMILES [NH3+][C@@H](CC1=CNC2=C1C=CC=C2)C(=O)[O-]

The same reaction in each source database:
- BiGG r1754 (Y+LAT2 Utilized transport): Sodium [cytosol] + L-Tryptophan [cytosol] + L-Cysteine [extracellular] = L-Cysteine [cytosol] + Sodium [extracellular] + L-Tryptophan [extracellular]
- VMH r1754: Sodium [extracellular] + L-cysteine [cytosol] + L-tryptophan [extracellular] => Sodium [cytosol] + L-cysteine [extracellular] + L-tryptophan [cytosol]
